Kinase: Camk2b (calcium/calmodulin-dependent protein kinase II, beta)
Organism: Mus musculus
Source: PhosphoSitePlus kinase-substrate dataset
Notation: residue and position, then seven residues on each side, with modifiable residues in lower case

Substrates (1):
- Camk2b (calcium/calmodulin-dependent protein kinase II, beta): T311 ILttMLAtRNFsVGR (in vivo and in vitro, human kinase); T307 LkGAILttMLAtRNF (in vivo and in vitro, human kinase); S26 DIGkGAFsVVRRCVk in Pkinase (in vivo and in vitro, human kinase); S182 AGtPGYLsPEVLRKE in Pkinase (in vitro, human kinase); T306 kLkGAILttMLAtRN (in vivo and in vitro, human kinase); T287 sMMHRQEtVECLKKF (in vivo and in vitro, human kinase)
